Pathway figure: Green Chemistry Production of Codlemone, the Sex Pheromone of the Codling Moth (Cydia pomonella), by Metabolic Engineering of the Oilseed Crop Camelina (Camelina sativa)
Paper: Green Chemistry Production of Codlemone, the Sex Pheromone of the Codling Moth (Cydia pomonella), by Metabolic Engineering of the Oilseed Crop Camelina (Camelina sativa). Yi-Han Xia, et al. J Chem Ecol. 2021;47(12):950-967. PMC8642345, F2
Automatic matches of the figure's words to Homo sapiens gene names (unchecked): C2, FAS, FASN, PPAT, GPAM, MBOAT2, DGAT1, TMED7, LINC01194, COL1A1

Caption: Engineered pathways for production of mono- and di-unsaturated C12 pheromone precursors in Camelina seeds. FFA, free fatty acids. TAG, triacylglycerol. The introduced enzymes are indicated in blue. Acyl intermediates in the pathway are given as short forms. E9 -12:CoA refers to the fatty-acyl coenzyme A with a chain length of 12-carbon atoms and a double bond at ∆9 position in E configuration; E8,E10-12:CoA refers to the fatty-acyl coenzyme A with a chain length of 12-carbon atoms and two conjugated double bonds at ∆8 and ∆10 positions in E configuration
